# C3 glomerulopathy
KEGG disease H02579
Category: Immune system disease; Urinary system disease

C3 glomerulopathy (C3G) describes a pathologic pattern of injury diagnosed by renal biopsy characterized by the dominant deposition of the third component of complement (C3) in the renal glomerulus. Autoantibodies to the C3 and C5 convertases of complement are the most commonly detected drivers of complement dysregulation, although genetic mutations in complement genes can also be found.

Genes:
  (C3G1) CFH (complement factor H)
  (C3G2) CFI (complement factor I)
  (C3G3) CFHR5 (complement factor H related 5)

Pathways:
  Complement and coagulation cascades (hsa04610)

Networks:
  Complement cascade (nt06513)

Parent group:
  Membranoproliferative glomerulonephritis

Subgroups:
  Complement factor H deficiency (CFHD)
  Complement factor I deficiency (CFID)

Classification:
  Human diseases in ICD-11 classification > 21 Symptoms, signs or clinical findings, not elsewhere classified > Symptoms, signs or clinical findings of the genitourinary system > Clinical findings in specimens from the urinary system > MF8Y  Other specified clinical findings in specimens from the urinary system
  Pathway-based classification of diseases > Immune system > nt06513  Complement cascade

Cross-references:
  ICD-11: MF8Y
  MeSH: D015432
  OMIM: 609814 610984 614809

References:
  Heiderscheit AK et al. C3 glomerulopathy: Understanding an ultra-rare complement-mediated renal disease. Am J Med Genet C Semin Med Genet 190:344-357 (2022) doi:10.1002/ajmg.c.31986
  Ault BH et al. Human factor H deficiency. Mutations in framework cysteine residues and block in H protein secretion and intracellular catabolism. J Biol Chem 272:25168-75 (1997) PMID:9312129 [C3G1]
  Vyse TJ et al. The molecular basis of hereditary complement factor I deficiency. J Clin Invest 97:925-33 (1996) PMID:8613545 [C3G2]
  Gale DP et al. Identification of a mutation in complement factor H-related protein 5 in patients of Cypriot origin with glomerulonephritis. Lancet 376:794-801 (2010) PMID:20800271 [C3G3]
